# dTDP-4-oxo-alpha-D-xylose <=> dTDP-3-methyl-4-oxo-alpha-D-ribopyranose
KEGG reaction R11466

[Equation]
dTDP-4-oxo-alpha-D-xylose <=> dTDP-3-methyl-4-oxo-alpha-D-ribopyranose

[Compounds]
  dTDP-4-oxo-alpha-D-xylose (C21351, C15H22N2O15P2)
  dTDP-3-methyl-4-oxo-alpha-D-ribopyranose (C21362, C16H24N2O15P2)

[Pathways]
  Polyketide sugar unit biosynthesis (map00523)
  Biosynthesis of secondary metabolites (map01110)

[Enzymes]
  (EC 2.1.1.-)

[Orthologs]
  C-methyltransferase (mdpA4, K21336)

[Comment]
  unclear reaction
  incomplete reaction
